biochanin A
Cricetulus griseus, Comparative Toxicogenomics Database, MeSH C004541

Biochanin A results in decreased activity of protein:
- CYP1A1, CYP1B1 (PMID 20391625)
